Pathway figure: Connections of Wnt pathway components with cell cycle and centrosome: side effects or a hidden logic?
Paper: The connections of Wnt pathway components with cell cycle and centrosome: side effects or a hidden logic?. Vítĕzslav Bryja, et al. Crit Rev Biochem Mol Biol. 2017 Dec;52(6):614-637. PMC6047740, F2
Text mining of the figure suggests these Homo sapiens genes: RHOA, ROR1, ROR2, DAAM1, RAC1, CTNNB1

Caption: A. Wnt/Planar cell polarity (PCP) in Drosophila is responsible for coordinated alignment of cells across a tissue plane. Figure shows configuration of asymmetric complexes of core PCP pathway components at the cell boundary after polarity has been established. Proximal site contains Frizzled-Dishevelled-Flamingo protein complexes and distal site contains Vang-()Prickle-Flamingo complexes. This assymetric segregation arises from both intracellular cascades that perpetrate their mutual exclusion at either proximal or distal site and from their preferrential heterotypic association extracellularly.B. Wnt/PCP pathway in vertebrates. Activation of vertebrate PCP pathway is triggered by Wnt ligand (typically Wnt5a or Wnt11) that interact with Fzd and coreceptors (Ror1, Ror2, PTK7 or Ryk) and via DVL and β-arrestin activate members of Rho family of small GTPases. Coordinated activation of downstream effectors – JNK and ROCK – induces cytoskeletal rearrangements that in turn influence processes ranging from convergent extension movements to positioning of basal bodies or cilia.C. Wnt/Ca2+pathway in vertebrates. Wnts were shown to induce release of intracellular Ca2+ stores that can activate a multitude of Ca2+ dependent effectors to modulate both transcription as well as actin cytoskeleton.
